bothrojaracin
organism not stated, Comparative Toxicogenomics Database, MeSH C083739

Interactions in context:
- bothrojaracin binds to and results in decreased activity of F2 protein (PMID 21714536)
